UHRF1 (ubiquitin like with PHD and ring finger domains 1)
Homo sapiens, CollecTRI2

Regulator class: candidate transcription cofactor
Content: signed links from curated resources and from text mining of abstracts (ExTRI2); counts in brackets are statements of an increase or a decrease

Activated targets (28):
- ADGRE5 (adhesion G protein-coupled receptor E5): ExTRI2; PMID 30174788
- AKT1 (AKT serine/threonine kinase 1): ExTRI2; PMID 31044388
- BCL2 (BCL2 apoptosis regulator): ExTRI2 (3 up, 1 down); PMID 28285359, 31044388, 24756644, 33744855
- CCND1 (cyclin D1): ExTRI2; PMID 22552622
- CDC6 (cell division cycle 6): ExTRI2 (4 up, 0 down); PMID 34265399
- CSF1 (colony stimulating factor 1): ExTRI2; PMID 35664070
- CXCL8 (C-X-C motif chemokine ligand 8): ExTRI2; PMID 30174788
- DNMT1 (DNA methyltransferase 1): ExTRI2 (9 up, 1 down); PMID 30513966, 28100769, 34522170, 29471350, 31680384, 23022729, 34387595, 24368767 and 5 more
- ESR1 (estrogen receptor 1): ExTRI2 (2 up, 0 down); PMID 32543137, 17699777
- ESR2 (estrogen receptor 2): ExTRI2; PMID 32543137
- GSTA4 (glutathione S-transferase alpha 4): ExTRI2; PMID 31782885
- HIF1A (hypoxia inducible factor 1 subunit alpha): ExTRI2; PMID 30905812
- IFNA1 (interferon alpha 1): ExTRI2; PMID 36916938
- IL6 (interleukin 6): ExTRI2 (2 up, 0 down); PMID 35996525
- MAP1LC3A (microtubule associated protein 1 light chain 3 alpha): ExTRI2; PMID 33744855
- MIF (macrophage migration inhibitory factor): ExTRI2 (6 up, 1 down); PMID 26752645, 33844457, 35996525, 34013373
- ROR1 (ROR family WNT receptor 1): ExTRI2 (3 up, 0 down); PMID 29849118
- SLC7A11 (solute carrier family 7 member 11): ExTRI2; PMID 38055118
- SPRY4 (sprouty RTK signaling antagonist 4): ExTRI2; PMID 26768845
- TGFA (transforming growth factor alpha): ExTRI2; PMID 30174788
- TNF (tumor necrosis factor): ExTRI2 (2 up, 1 down); PMID 31611260, 36332388, 30174788, 33969572
- TOP2A (DNA topoisomerase II alpha): ExTRI2, TRRUST (5 up, 0 down); PMID 10646863, 12838312, 15178447, 16007129, 17067204
- TXN2 (thioredoxin 2): ExTRI2; PMID 31782885
- VEGFA (vascular endothelial growth factor A): ExTRI2, TRRUST (2 up, 0 down); PMID 17934516
- XRCC4 (X-ray repair cross complementing 4): ExTRI2 (4 up, 0 down); PMID 29415984
- XRCC5 (X-ray repair cross complementing 5): ExTRI2; PMID 23943380
- XRCC6 (X-ray repair cross complementing 6): ExTRI2; PMID 23943380
- YAP1 (Yes1 associated transcriptional regulator): ExTRI2; PMID 36537722

Repressed targets (87):
- VIM (vimentin): ExTRI2; PMID 25572953
- BCL6 (BCL6 transcription repressor): ExTRI2 (0 up, 4 down); PMID 33568199
- PPARG (peroxisome proliferator activated receptor gamma): ExTRI2, TRRUST (0 up, 8 down); PMID 22286757, 26147747, 31428652
- ATL1 (atlastin GTPase 1): ExTRI2 (0 up, 2 down); PMID 36566325
- RUNX3 (RUNX family transcription factor 3): ExTRI2; PMID 26147747
- CDH4 (cadherin 4): ExTRI2; PMID 23982143
- TP73 (tumor protein p73): ExTRI2 (0 up, 5 down); PMID 23201574, 34897340, 29983883
- MUC17 (mucin 17, cell surface associated): ExTRI2 (0 up, 3 down); PMID 36778111
- BECN1 (beclin 1): ExTRI2 (1 up, 2 down); PMID 33744855, 36166308
- MTOR (mechanistic target of rapamycin kinase): ExTRI2 (2 up, 1 down); PMID 33744855
- PRKAA1 (protein kinase AMP-activated catalytic subunit alpha 1): ExTRI2 (1 up, 1 down); PMID 37144221, 34907338
- SNAI2 (snail family transcriptional repressor 2): ExTRI2; PMID 25572953
- UBE2L6 (ubiquitin conjugating enzyme E2 L6): ExTRI2 (0 up, 3 down); PMID 29157076
- FADD (Fas associated via death domain): ExTRI2; PMID 24756644
- NUP62 (nucleoporin 62): ExTRI2; PMID 33744855
- CDKN2B (cyclin dependent kinase inhibitor 2B): ExTRI2 (1 up, 1 down); PMID 34520284
- IL1R1 (interleukin 1 receptor type 1): ExTRI2; PMID 35262949
- ABCB1 (ATP binding cassette subfamily B member 1): ExTRI2, TRRUST, SIGNOR (0 up, 8 down); PMID 20037778
- NFE2L2 (NFE2 like bZIP transcription factor 2): ExTRI2; PMID 26497117
- CASP9 (caspase 9): ExTRI2; PMID 31044388
- KLF6 (KLF transcription factor 6): ExTRI2; PMID 35664070
- BDNF (brain derived neurotrophic factor): ExTRI2; PMID 36942812
- MXD4 (MAX dimerization protein 4): ExTRI2; PMID 36302855
- CDH1 (cadherin 1): ExTRI2 (0 up, 7 down); PMID 29466696, 35479397, 26548607, 36893815
- CXCR4 (C-X-C motif chemokine receptor 4): ExTRI2 (0 up, 3 down); PMID 25572953, 28584306
- MLH1 (mutL homolog 1): ExTRI2; PMID 21496237
- IL1B (interleukin 1 beta): ExTRI2; PMID 35262949
- CDKN1A (cyclin dependent kinase inhibitor 1A): ExTRI2 (1 up, 9 down); PMID 19056828, 23677994, 29618490, 25430639, 24756644, 24777532, 29558369, 25633658 and 2 more
- SPP1 (secreted phosphoprotein 1): ExTRI2; PMID 35440090
- KEAP1 (kelch like ECH associated protein 1): ExTRI2 (0 up, 2 down); PMID 36510823, 26497117
- CDKN2A (cyclin dependent kinase inhibitor 2A): ExTRI2 (3 up, 16 down); PMID 22219067, 23201574, 26147747, 21489993, 21496237, 34387595, 29859850, 28394343 and 4 more
- ZEB1 (zinc finger E-box binding homeobox 1): ExTRI2 (0 up, 2 down); PMID 25572953
- PARP1 (poly(ADP-ribose) polymerase 1): ExTRI2; PMID 32312517, 31964471
- HBP1 (HMG-box transcription factor 1): ExTRI2; PMID 34013373
- TUSC3 (tumor suppressor candidate 3): ExTRI2 (0 up, 3 down); PMID 31582837
- KLF17 (KLF transcription factor 17): ExTRI2 (0 up, 4 down); PMID 31545467, 28744404
- SUV39H1 (SUV39H1 histone lysine methyltransferase): ExTRI2; PMID 29285183
- DCTN6 (dynactin subunit 6): ExTRI2 (0 up, 2 down); PMID 32312517, 34094715
- SOX9 (SRY-box transcription factor 9): ExTRI2; PMID 35243267
- FOXO4 (forkhead box O4): ExTRI2; PMID 26147747
- MEG3 (maternally expressed 3): ExTRI2; PMID 25641194
- SNAI1 (snail family transcriptional repressor 1): ExTRI2 (0 up, 2 down); PMID 25572953
- RGS2 (regulator of G protein signaling 2): ExTRI2 (0 up, 3 down); PMID 25323766
- GPX4 (glutathione peroxidase 4): ExTRI2 (1 up, 2 down); PMID 36566325, 38055118
- MDM2 (MDM2 proto-oncogene): ExTRI2; PMID 23677994
- TRH (thyrotropin releasing hormone): ExTRI2; PMID 35440090
- HDAC1 (histone deacetylase 1): ExTRI2; PMID 29285183
- STAT1 (signal transducer and activator of transcription 1): ExTRI2 (1 up, 1 down); PMID 34522170
- CEBPA (CCAAT enhancer binding protein alpha): ExTRI2; PMID 37380646
- TXNIP (thioredoxin interacting protein): ExTRI2 (0 up, 7 down); PMID 31043707, 38055118, 33795533
- WNT5A (Wnt family member 5A): ExTRI2; PMID 28100769
- RB1 (RB transcriptional corepressor 1): ExTRI2, HTRI, TRRUST (1 up, 4 down); PMID 16007129, 26548607, 21496237
- JDP2 (Jun dimerization protein 2): ExTRI2 (0 up, 2 down); PMID 35951156
- GJB2 (gap junction protein beta 2): ExTRI2; PMID 36865496
- PTEN (phosphatase and tensin homolog): ExTRI2 (0 up, 3 down); PMID 30530687, 37263260
- FASLG (Fas ligand): ExTRI2; PMID 24756644
- TIMP1 (TIMP metallopeptidase inhibitor 1): ExTRI2; PMID 35440090
- RIPK3 (receptor interacting serine/threonine kinase 3): ExTRI2; PMID 28981102
- EHMT2 (euchromatic histone lysine methyltransferase 2): ExTRI2; PMID 29285183
- CXCR2 (C-X-C motif chemokine receptor 2): ExTRI2; PMID 35262949
- CDX2 (caudal type homeobox 2): ExTRI2; PMID 26147747
- GSN (gelsolin): ExTRI2 (0 up, 3 down); PMID 32312517
- RIGI (RNA sensor RIG-I): ExTRI2; PMID 36916938
- CASP3 (caspase 3): ExTRI2; PMID 33744855
- CYCS (cytochrome c, somatic): ExTRI2; PMID 24756644
- KAT5 (lysine acetyltransferase 5): ExTRI2 (0 up, 2 down); PMID 19800870, 23677994
- BRCA1 (BRCA1 DNA repair associated): ExTRI2 (0 up, 7 down); PMID 26147747, 19943104, 21496237, 30012171
- PML (PML nuclear body scaffold): ExTRI2 (0 up, 4 down); PMID 24756644, 26147747, 26424573, 22945642
- PDLIM7 (PDZ and LIM domain 7): ExTRI2; PMID 32424339
- HSPB1 (heat shock protein family B (small) member 1): ExTRI2; PMID 29180567
- CDKN1B (cyclin dependent kinase inhibitor 1B): ExTRI2; PMID 29558369
- GMNN (geminin DNA replication inhibitor): ExTRI2; PMID 30710064
- CXCL2 (C-X-C motif chemokine ligand 2): ExTRI2; PMID 35262949
- IL17A (interleukin 17A): ExTRI2; PMID 32358021
- CCL20 (C-C motif chemokine ligand 20): ExTRI2; PMID 35472067
- CDO1 (cysteine dioxygenase type 1): ExTRI2; PMID 37406020
- TWSG1 (twisted gastrulation BMP signaling modulator 1): ExTRI2 (0 up, 3 down); PMID 29507645, 33795533
- KIT (KIT proto-oncogene, receptor tyrosine kinase): ExTRI2; PMID 23903187
- XIST (X inactive specific transcript): ExTRI2; PMID 35585273
- BBC3 (BCL2 binding component 3): ExTRI2; PMID 23677994
- BAX (BCL2 associated X, apoptosis regulator): ExTRI2 (0 up, 7 down); PMID 28285359, 31044388, 22552622, 33744855, 24756644, 35818196, 21067293
- TP53 (tumor protein p53): ExTRI2 (0 up, 3 down); PMID 26102039, 29859850, 25641194, 23677994
- SLIT3 (slit guidance ligand 3): ExTRI2; PMID 23982143
- PAX1 (paired box 1): ExTRI2 (1 up, 1 down); PMID 26081871
- SIRT4 (sirtuin 4): ExTRI2 (0 up, 2 down); PMID 30905812, 36712589
- KISS1 (KiSS-1 metastasis suppressor): ExTRI2 (0 up, 5 down); PMID 31803739, 25272010
- SEMA3E (semaphorin 3E): ExTRI2 (0 up, 2 down); PMID 36068209

Targets with no sign in the literature, given a negative sign by the database's default rules (27):
- SLFN12 (schlafen family member 12): ExTRI2; PMID 29618490
- CTAG1A (cancer/testis antigen 1A): ExTRI2; PMID 23312906
- DIO3 (iodothyronine deiodinase 3): ExTRI2; PMID 35866604
- DLK1 (delta like non-canonical Notch ligand 1): ExTRI2; PMID 35866604, 25900245
- BMP4 (bone morphogenetic protein 4): ExTRI2; PMID 34908869
- EZH2 (enhancer of zeste 2 polycomb repressive complex 2 subunit): ExTRI2; PMID 36906655
- GLI1 (GLI family zinc finger 1): ExTRI2; PMID 33500560
- SOCS3 (suppressor of cytokine signaling 3): ExTRI2; PMID 25628929
- SFN (stratifin): ExTRI2; PMID 25189999
- MYCN (MYCN proto-oncogene, bHLH transcription factor): ExTRI2; PMID 33500560
- MYC (MYC proto-oncogene, bHLH transcription factor): ExTRI2; PMID 36077796
- MMP2 (matrix metallopeptidase 2): ExTRI2; PMID 37671388
- MMP13 (matrix metallopeptidase 13): ExTRI2; PMID 29180567
- CYGB (cytoglobin): ExTRI2; PMID 21351083
- PRSS3 (serine protease 3): ExTRI2; PMID 37250150
- PLAU (plasminogen activator, urokinase): ExTRI2; PMID 36068209
- CBX1 (chromobox 1): ExTRI2; PMID 36189882
- DNMT3B (DNA methyltransferase 3 beta): ExTRI2; PMID 19798101
- MMP9 (matrix metallopeptidase 9): ExTRI2; PMID 37671388
- CDH13 (cadherin 13): ExTRI2; PMID 21351083
- HS3ST2 (heparan sulfate-glucosamine 3-sulfotransferase 2): ExTRI2; PMID 26185536, 25628929
- RIF1 (replication timing regulatory factor 1): ExTRI2; PMID 29234018
- DPPA3 (developmental pluripotency associated 3): ExTRI2; PMID 36420895
- EGR1 (early growth response 1): ExTRI2; PMID 32358021
- DNMT3A (DNA methyltransferase 3 alpha): ExTRI2; PMID 19798101
- USP7 (ubiquitin specific peptidase 7): ExTRI2; PMID 26046769
- RASSF1 (Ras association domain family member 1): ExTRI2; PMID 21351083
